# 7alpha-hydroxycholest-4-en-3-one,[reduced NADPH---hemoprotein reductase]:oxygen oxidoreductase (12alpha-hydroxylating)
KEGG reaction R04826

Equation
7alpha-Hydroxycholest-4-en-3-one + [Reduced NADPH---hemoprotein reductase] + Oxygen <=> 4-Cholesten-7alpha,12alpha-diol-3-one + [Oxidized NADPH---hemoprotein reductase] + H2O

Compounds
H2O (C00001, H2O)
Oxygen (C00007, O2)
[Reduced NADPH---hemoprotein reductase] (C03024)
[Oxidized NADPH---hemoprotein reductase] (C03161)
7alpha-Hydroxycholest-4-en-3-one (C05455, C27H44O2)
4-Cholesten-7alpha,12alpha-diol-3-one (C17339, C27H44O3)

Substrate-product pairs
7alpha-Hydroxycholest-4-en-3-one / 4-Cholesten-7alpha,12alpha-diol-3-one (RC01218)

Pathways
Primary bile acid biosynthesis (map00120)
Metabolic pathways (map01100)

Modules
Bile acid biosynthesis, cholesterol => cholate/chenodeoxycholate (M00104)

Enzymes
1.14.18.9 4alpha-methylsterol monooxygenase (EC 1.14.14.139)

Orthologs
sterol 12-alpha-hydroxylase (CYP8B1, K07431): human CYP8B1

Cross-references
RHEA: 46755
